Curated chemical-gene interactions, Comparative Toxicogenomics Database
Organism: Canis lupus familiaris

Effects on cell and tissue processes:
- the compound results in increased vasoconstriction, in Kidney (PMID 2240059)
- Diltiazem inhibits the reaction [the compound results in increased vasoconstriction], in Kidney (PMID 2240059)
- Dipyridamole promotes the reaction [the compound results in increased vasoconstriction], in Kidney (PMID 2240059)
- Theophylline inhibits the reaction [the compound results in increased vasoconstriction], in Kidney (PMID 2240059)
- Verapamil inhibits the reaction [the compound results in increased vasoconstriction], in Kidney (PMID 2240059)

Compound: Contrast Media (MeSH D003287)
